Malondialdehyde
Mesocricetus auratus, Comparative Toxicogenomics Database, MeSH D008315

Effects on cell and tissue processes:
- [bisphenol S affects lipid catabolic process] which results in increased abundance of Malondialdehyde, in Testis (PMID 33098627)
- Melatonin inhibits the reaction [[bisphenol S affects lipid catabolic process] which results in increased abundance of Malondialdehyde], in Testis (PMID 33098627)
- [lipopolysaccharide, E coli O55-B5 affects lipid oxidation] which results in increased abundance of Malondialdehyde, in Ovary (PMID 35878799)
- [Melatonin affects lipid oxidation] which results in decreased abundance of Malondialdehyde, in Ovary (PMID 35878799)
- Melatonin inhibits the reaction [[lipopolysaccharide, E coli O55-B5 affects lipid oxidation] which results in increased abundance of Malondialdehyde], in Ovary (PMID 35878799)
